Possible Homo sapiens genes, matched automatically to the figure's text: LRP6, KLF1, AURKA, MKI67, CTNNB1

Caption: KLF1 Promotes Cardiomyocyte Proliferation and Heart Regeneration through Regulation of Wnt/β‐catenin signaling Pathway. In KLF1‐on (neonatal and Klf1 overexpression hearts) models, KLF1 regulates Wnt/β‐catenin signaling pathway and the expression of cell proliferation‐related genes via transcriptional and epigenetic mechanisms, which induces cardiomyocyte proliferation and cardiac regeneration in mice after myocardial infarction. However, KLF1‐off (adult and Klf1 knockout hearts) models inhibit the active of Wnt/β‐catenin signaling and cell proliferation‐related genes expression, which results in cardiomyocyte loss and cardiac impair
Paper: KLF1 Promotes Cardiomyocyte Proliferation and Heart Regeneration Through Regulation of Wnt/β‐Catenin Signaling Pathway. Yanglin Hao, et al. Adv Sci (Weinh). 2025 Jun;12(21). PMC12140325, F8
Pathway figure: KLF1 Promotes Cardiomyocyte Proliferation and Heart Regeneration through Regulation of Wnt/B‐catenin signaling Pathway
